Pathway: S-adenosyl-L-methionine biosynthesis
Organism: Salmonella heidelberg (strain SL476)

Class: Amino-acid biosynthesis

Sub-pathway: S-adenosyl-L-methionine from L-methionine
Step 1 of 1: S-adenosylmethionine synthase, gene metK (SeHA_C3328), UniProt B4THH4, EC 2.5.1.6
  L-methionine + ATP + H2O = S-adenosyl-L-methionine + phosphate + diphosphate [RHEA:21080]
  Cofactors: Mg(2+), K(+)
  Location: Cytoplasm
  Evidence for the pathway: by sequence model
